Reaction: ATP + Hydroxyacetone <-> ADP + Hydroxyacetone phosphate (SABIO-RK)

Citrobacter freundii: glycerone kinase (EC 2.7.1.29), dhaK (P45510). Source: Phosphoenolpyruvate- and ATP-dependent dihydroxyacetone kinases: covalent substrate-binding and kinetic mechanism (PMID 15476397).
  Hydroxyacetone + ATP => Hydroxyacetone phosphate + ADP; kcat/Km(Hydroxyacetone) 750 M^-1 s^-1, concentration(ATP) 0.001 M